Automatic matches of the figure's words to Homo sapiens gene names (unchecked): KHK, FAS, TG, AMPD2, ACO2

Caption: Classic and alternative lipogenic pathways of fructose. In the classical pathway, triglycerides (TG) are a direct product of fructose metabolism by the action of multiple enzymes including aldolase B (Aldo B) and fatty acid synthase (FAS). An alternative mechanism was recently shown (). Uric acid produced from the nucleotide turnover that occurs during the phosphorylation of fructose to fructose-1-phosphate (F-1-P) results in the generation of mitochondrial oxidative stress (mtROS), which causes a decrease in the activity of aconitase (ACO2) in the Krebs cycle. As a consequence, the ACO2 substrate, citrate, accumulates and is released to the cytosol where it acts as substrate for TG synthesis through the activation of ATP citrate lyase (ACL) and fatty acid synthase. AMPD2, AMP deaminase 2; IMP, inosine monophosphate; PO4, phosphate.
Paper: Sugar, Uric Acid, and the Etiology of Diabetes and Obesity. Richard J. Johnson, et al. Diabetes. 2013 Oct;62(10):3307-3315. PMC3781481, F2
Pathway figure: Classic and alternative lipogenic pathways of fructose
